Curated chemical-gene interactions, Comparative Toxicogenomics Database
Organism: Canis lupus familiaris

The compound results in increased activity of protein:
- TRPM8 (PMID 16386244)

Interactions in context:
- [the compound results in increased activity of TRPM8 protein] which results in increased transport of Calcium (PMID 16386244)
- N-(4-tert-butylphenyl)-4-(3-chloropyridin-2-yl)tetrahydropyrazine-1(2H)-carboxamide inhibits the reaction [[the compound results in increased activity of TRPM8 protein] which results in increased transport of Calcium] (PMID 16386244)

Compound: Menthol (MeSH D008610)
